fenoxaprop ethyl
Homo sapiens, Comparative Toxicogenomics Database, MeSH C416661

Effects on cell and tissue processes:
- fenoxaprop ethyl results in decreased cell population proliferation, in Spleen, Lymphocytes, Cell Line (PMID 19591892)
- fenoxaprop ethyl results in decreased cell population proliferation, in Hep G2 Cells (PMID 19591892)
